MNXR194310: reaction in the MetaNetX namespace

Reaction: ethanol (MNXM1108092) + benzoyl-CoA (MNXM1363941) = ethyl benzoate (MNXM125514) + CoA (MNXM727276)
Mass and charge balanced.

The same reaction in each source database:
- Rhea 64680: ethanol + benzoyl-CoA = ethyl benzoate + CoA
